Reaction: C70 Medium chain length aliphatic Polyhydroxyalkanoate (MNXM1092052) + H2O (WATER) = Pre existent Polyhydroxyalkanoate granule (MNXM1092425) + 3 hydroxyheptanoic acid (MNXM1092445)
Not balanced or not checked.
Compounds:
- C70 Medium chain length aliphatic Polyhydroxyalkanoate (MNXM1092052; biggM:C70aPHA)
- H2O (WATER; mnx:WATER), H2O, charge 0, SMILES [H]O[H]
- Pre existent Polyhydroxyalkanoate granule (MNXM1092425; biggM:PHAg)
- 3 hydroxyheptanoic acid (MNXM1092445; biggM:R_3hhpa)

The same reaction in each source database:
- BiGG: H+ + Pre existent Polyhydroxyalkanoate granule + 3 hydroxyheptanoic acid = H2O H2O + C70 Medium chain length aliphatic Polyhydroxyalkanoate

Names: Poly 3 hydroxyalkanoate depolymerase C70

Source identifiers: BiGG PHADPC70
MetaNetX MNXR160594
